Pathway figure: Vitamin D synthesis pathway
Paper: The Role of Vitamin D in Skeletal Muscle Repair and Regeneration in Animal Models and Humans: A Systematic Review. Miguel Agoncillo, et al. Nutrients. 2023 Oct;15(20). PMC10609905, F1
Candidate Homo sapiens genes, from OCR of the figure and alias matching: CYP27B1, CYP24A1, FGF2, MYH1, VDR

Caption: Vitamin D synthesis pathway. Created with BioRender.com.
